# GYNOECIUM

Organism: Arabidopsis thaliana
Source: PlantGSEA

PO:0009062 gynoecium

Genes (101):
AT1G75880, TAR2, LLG1, BAM1, RPN1B, STE14A, AT5G44630, MEE26, AGL86, SKB1, E2F1, DELTA-TIP, BLOS1, SVL3, TGH, DREB1A, CKX6, MYB57, CKX5, AIB, IRX3, FLA2, TAA1, MGT6, PRF3,
RSH1, ARP4, MYB21, HAT1, AT2G34810, RAP2.9, XF1, AT3G22800, GLP10, RSH3, ARPN, ROPGEF7, BAM2, XTH15, VSP1, PDX1.2, ATCTH, PRF1, KNAT2, IRX1, CUL3, PCFS4, ARP1, SBT4.13, ADG1,
PDX1.1, PCAP1, MYB51, PGSIP1, SPL5, MK, APS2, PLP4, CRF7, KNAT3, GILT, DXR, NUDT11, CRSH, ERF7, RSH2, CRC, AT1G75900, PUCHI, WOX13, LLG2, MYB24, TSD2, AFB3, BSMT1,
AT1G44970, AT3G12000, MLO7, AGL87, GXM3, ROPGEF6, MGT9, MIPS1, HWI1, IRX12, WUS, AVP1, ROPGEF1, MYB32, SHW1, MGT7, LLG3, MYB46, NLA, ATGA2OX1, TGG1, CESA4, PFS2, CTL2, PFN2,
CBF2

Collection: other
